Reaction: (8Z,11Z,14Z)-eicosatrienoate (MNXM1370278) [side 1] = (8Z,11Z,14Z)-eicosatrienoate (MNXM1370278) [side 2]
Mass and charge balanced. Transport between compartments.
Compounds:
- (8Z,11Z,14Z)-eicosatrienoate (MNXM1370278; chebi:71589), C20H33O2, charge -1, SMILES CCCCC/C=C\C/C=C\C/C=C\CCCCCCC(=O)[O-]

The same reaction in each source database:
- BiGG: Dihomo-gamma-linolenic acid (n-6) [cytosol] = Dihomo-gamma-linolenic acid (n-6) [extracellular]
- BiGG: Dihomo-gamma-linolenic acid (n-6) [model boundary] = Dihomo-gamma-linolenic acid (n-6) [extracellular]
- BiGG: Dihomo-gamma-linolenic acid (n-6) [endoplasmic reticulum] = Dihomo-gamma-linolenic acid (n-6) [lysosome]
- BiGG: Dihomo-gamma-linolenic acid (n-6) [lysosome] = Dihomo-gamma-linolenic acid (n-6) [cytosol]
- VMH: dihomo-gamma-linolenic acid (n-6) [extracellular] => dihomo-gamma-linolenic acid (n-6) [cytosol]
- VMH: dihomo-gamma-linolenic acid (n-6) [lysosome] => dihomo-gamma-linolenic acid (n-6) [endoplasmic reticulum]
- VMH: dihomo-gamma-linolenic acid (n-6) [cytosol] => dihomo-gamma-linolenic acid (n-6) [lysosome]

Names: Fatty acid transport via diffusion; Dihomo-gamma-linolenic acid (n-6) exchange; Vesicular transport

Source identifiers: BiGG DLNLCGt, BiGG EX_dlnlcg_e, BiGG r1367, BiGG r1368, VMH DLNLCGt, VMH r1367, VMH r1368
MetaNetX MNXR97504
